HK2-PINK1 mitophagy in astrocytes protects neurons against inflammation-induced death
Mitophagy bridges glucose metabolism, inflammation and neuroprotection in astrocytes. Hanna Hakansson, et al. Autophagy. 2026 Feb 12;22(5). PMC13097776, F1

HK2-PINK1 mitophagy in astrocytes protects neurons against inflammation-induced death. HK2 forms a glucose-dependent complex with PINK1 in astrocytes to initiate mitophagy upon mitochondrial depolarization. Activation of this pathway is involved in astrocytes conferring neuroprotection against pro-inflammatory stimuli. Upon hk2 or pink1 knockout (KO) in astrocytes, mitophagy induction is lost, and so is the ability for these cells to protect neurons against inflammation. Diagram created with BioRender

Possible Homo sapiens genes, matched automatically to the figure's text: HK2, PRKN, PINK1
